Angiotensin-Converting Enzyme Inhibitors
Canis lupus familiaris, Comparative Toxicogenomics Database, MeSH D000806

Angiotensin-Converting Enzyme Inhibitors results in increased activity of protein:
- REN (PMID 6257882)

Angiotensin-Converting Enzyme Inhibitors results in increased secretion of protein:
- REN (PMID 6185789)

Effects on cell and tissue processes:
- Angiotensin-Converting Enzyme Inhibitors results in decreased regulation of blood pressure, in Cardiovascular System (PMID 6257882, 8866902)
- Angiotensin-Converting Enzyme Inhibitors results in increased vasodilation, in Cardiovascular System (PMID 2557814)
